LCE5A
Organism: Homo sapiens
Identifier: Q5TCM9
Protein name: Late cornified envelope protein 5A

Regulation collected from pathway and interaction resources:
- Binding partners, no direction known: KRTAP10-9 [HuRI, IntAct; PMID 32296183]; KRTAP4-12 [HuRI, IntAct; PMID 32296183]; KRTAP5-3 [HuRI, IntAct; PMID 32296183]; LCE5A [HuRI, IntAct; PMID 32296183]

Intercellular roles and location: intracellular